Curated chemical-gene interactions, Comparative Toxicogenomics Database
Organism: organism not stated

The compound affects the expression of mRNA:
- APP, MAPT (PMID 9704973)

The compound affects the activity of protein:
- ASIC1 (PMID 24821433)

The compound results in increased expression of protein mutant form:
- PDK2 (PMID 24719335)

The compound results in decreased activity of protein:
- TLR9 (PMID 17727805)

Interactions in context:
- the compound affects the expression of and affects the localization of APP protein (PMID 9704973)
- Calcium affects the reaction [the compound affects the activity of ASIC1 protein] (PMID 24821433)
- the compound inhibits the reaction [lipopolysaccharide, E. coli O26-B6 results in increased expression of CXCL8 mRNA] (PMID 24603311)
- the compound inhibits the reaction [Tetradecanoylphorbol Acetate results in increased expression of IFNG mRNA] (PMID 24603311)
- the compound inhibits the reaction [lipopolysaccharide, E. coli O26-B6 results in increased expression of IL1B mRNA] (PMID 24603311)
- the compound inhibits the reaction [Tetradecanoylphorbol Acetate results in increased expression of IL2 mRNA] (PMID 24603311)
- the compound affects the expression of and affects the localization of MAPT protein (PMID 9704973)

Effects on cell and tissue processes:
- [dactolisib co-treated with the compound] results in increased apoptotic process, in Neuroglia, Tumor Cells, Cultured (PMID 21266843)
- the compound results in decreased autophagy (PMID 20958054)
- the compound results in increased autophagy (PMID 19276647)
- the compound inhibits the reaction [SORT1 protein results in decreased cholesterol efflux], in Macrophages (PMID 30950489)
- the compound affects negative regulation of autophagy (PMID 23651616)
- the compound results in decreased positive regulation of autophagy, in Breast, Cells, Cultured (PMID 25330770)

Compound: Chloroquine (MeSH D002738)
